MNXR194388: reaction in the MetaNetX namespace

Reaction: 3-oxododecanoyl-CoA + H2O = H(+) + 3-oxododecanoate + CoA
Mass and charge balanced.
Compounds:
- 3-oxododecanoyl-CoA (MNXM1364016; chebi:62615), C33H52N7O18P3S, charge -4, SMILES CCCCCCCCCC(=O)CC(=O)SCCNC(=O)CCNC(=O)[C@H](O)C(C)(C)COP(=O)([O-])OP(=O)([O-])OC[C@H]1O[C@@H](N2C=NC3=C2N=CN=C3N)[C@H](O)[C@@H]1OP(=O)([O-])[O-]
- H2O (WATER; mnx:WATER), H2O, charge 0, SMILES [H]O[H]
- H(+) (MNXM1; mnx:PROTON), H, charge 1, SMILES [H+]
- 3-oxododecanoate (MNXM3172; chebi:29743), C12H21O3, charge -1, SMILES CCCCCCCCCC(=O)CC(=O)[O-]
- CoA (MNXM727276; chebi:57287), C21H32N7O16P3S, charge -4, SMILES CC(C)(COP(=O)([O-])OP(=O)([O-])OC[C@H]1O[C@@H](N2C=NC3=C2N=CN=C3N)[C@H](O)[C@@H]1OP(=O)([O-])[O-])[C@@H](O)C(=O)NCCC(=O)NCCS

The same reaction in each source database:
- Rhea 65216: 3-oxododecanoyl-CoA + H2O = 3-oxododecanoate + CoA + H(+)
